Acetylcysteine (part 3 of 10)
Rattus norvegicus, Comparative Toxicogenomics Database, MeSH D000111

- Acetylcysteine inhibits the reaction [Carbon Tetrachloride results in increased expression of FOS mRNA] (PMID 8825185)
- Acetylcysteine inhibits the reaction [[indole-3-carbinol co-treated with Diethylnitrosamine] results in decreased expression of FOS mRNA] (PMID 22129741)
- Acetylcysteine inhibits the reaction [methylmercuric chloride results in increased expression of and results in increased phosphorylation of FOS protein] (PMID 36813253)
- Acetylcysteine promotes the reaction [bis(maltolato)oxovanadium(IV) results in decreased activity of [FOS protein binds to JUN protein]] (PMID 17696279)
- Acetylcysteine inhibits the reaction [Cadmium Chloride results in increased expression of FOSL1 mRNA] (PMID 19010381)
- [indole-3-carbinol co-treated with Diethylnitrosamine co-treated with Acetylcysteine] results in decreased expression of FOXD2 mRNA (PMID 22129741)
- [indole-3-carbinol co-treated with Diethylnitrosamine co-treated with Acetylcysteine] results in decreased expression of FOXD4 mRNA (PMID 22129741)
- Acetylcysteine inhibits the reaction [Doxorubicin results in decreased expression of FOXO3 protein] (PMID 34358621)
- Acetylcysteine inhibits the reaction [Glucose results in decreased phosphorylation of FOXO3 protein] (PMID 25471227)
- Acetylcysteine inhibits the reaction [Glucose results in increased phosphorylation of FOXO3 protein] (PMID 23159718)
- Acetylcysteine inhibits the reaction [Hydrogen Peroxide results in decreased expression of FOXO3 protein] (PMID 30104959)
- Acetylcysteine inhibits the reaction [Sodium Fluoride results in increased expression of FSHB protein] (PMID 30633982)
- Acetylcysteine inhibits the reaction [arsenite results in increased expression of FTL1 protein] (PMID 15175009)
- [indole-3-carbinol co-treated with Diethylnitrosamine co-treated with Acetylcysteine] results in decreased expression of G6PC1 mRNA (PMID 22129741)
- Acetylcysteine inhibits the reaction [Cadmium Chloride results in increased expression of G6PD mRNA] (PMID 12717738)
- Acetylcysteine inhibits the reaction [Oxygen deficiency results in increased expression of G6PD mRNA] (PMID 15225644)
- Acetylcysteine inhibits the reaction [4-hydroxy-2-nonenal results in increased expression of GADD45A mRNA] (PMID 24291486)
- [indole-3-carbinol co-treated with Diethylnitrosamine co-treated with Acetylcysteine] results in decreased expression of GADD45A mRNA (PMID 22129741)
- [indole-3-carbinol co-treated with Diethylnitrosamine co-treated with Acetylcysteine] results in decreased expression of GADD45G mRNA (PMID 22129741)
- [indole-3-carbinol co-treated with Diethylnitrosamine co-treated with Acetylcysteine] results in decreased expression of GALNTL5 mRNA (PMID 22129741)
- Acetylcysteine inhibits the reaction [cobaltous chloride results in increased phosphorylation of GAP43 protein] (PMID 18375950)
- Acetylcysteine inhibits the reaction [arsenite results in decreased expression of GAPDH protein] (PMID 15175009)
- Acetylcysteine inhibits the reaction [decamethrin results in increased expression of GCLC mRNA] (PMID 17540521)
- Acetylcysteine inhibits the reaction [decamethrin results in increased expression of GCLC protein] (PMID 17540521)
- Acetylcysteine inhibits the reaction [sodium arsenite results in decreased expression of GDF1 protein] (PMID 33360347)
- [indole-3-carbinol co-treated with Diethylnitrosamine co-treated with Acetylcysteine] results in decreased expression of GDNF mRNA (PMID 22129741)
- Acetylcysteine inhibits the reaction [Fenitrothion results in increased expression of GFAP protein] (PMID 31173782)
- Acetylcysteine inhibits the reaction [Arsenic Trioxide results in increased secretion of GGT1 protein] (PMID 24634002)
- Acetylcysteine inhibits the reaction [Mercuric Chloride results in increased expression of GGT1 protein] (PMID 24485406)
- Acetylcysteine inhibits the reaction [Risperidone results in increased expression of and results in increased secretion of GGT1 protein] (PMID 27387968)
- Acetylcysteine inhibits the reaction [Vitamin K 3 results in increased activity of GGT1 protein] (PMID 12030384)
- Acetylcysteine promotes the reaction [Selenium inhibits the reaction [Mercuric Chloride results in increased expression of GGT1 protein]] (PMID 24485406)
- [indole-3-carbinol co-treated with Diethylnitrosamine co-treated with Acetylcysteine] results in increased expression of GGT1 mRNA (PMID 22129741)
- Selenium promotes the reaction [Acetylcysteine inhibits the reaction [Mercuric Chloride results in increased expression of GGT1 protein]] (PMID 24485406)
- Acetylcysteine inhibits the reaction [Glyphosate results in decreased expression of GJA1 protein] (PMID 34906888)
- Acetylcysteine inhibits the reaction [Malathion results in increased activity of GK protein] (PMID 25449180)
- [indole-3-carbinol co-treated with Diethylnitrosamine co-treated with Acetylcysteine] results in decreased expression of GKN2 mRNA (PMID 22129741)
- [indole-3-carbinol co-treated with Diethylnitrosamine co-treated with Acetylcysteine] results in decreased expression of GLCCI1 mRNA (PMID 22129741)
- Acetylcysteine inhibits the reaction [Oleic Acid results in increased degradation of and results in decreased expression of GLP1R protein] (PMID 22925809)
- Acetylcysteine inhibits the reaction [Glucose results in decreased expression of GNAI2 protein] (PMID 18441196)
- Acetylcysteine inhibits the reaction [Streptozocin results in decreased expression of GNAI2 protein] (PMID 18441196)
- Acetylcysteine inhibits the reaction [Glucose results in decreased expression of GNAI3 protein] (PMID 18441196)
- Acetylcysteine inhibits the reaction [Streptozocin results in decreased expression of GNAI3 protein] (PMID 18441196)
- Acetylcysteine inhibits the reaction [Risperidone results in increased expression of and results in increased secretion of GOT1 protein] (PMID 27387968)
- [indole-3-carbinol co-treated with Diethylnitrosamine co-treated with Acetylcysteine] results in decreased expression of GP2 mRNA (PMID 22129741)
- [indole-3-carbinol co-treated with Diethylnitrosamine co-treated with Acetylcysteine] results in decreased expression of GPBAR1 mRNA (PMID 22129741)
- Acetylcysteine inhibits the reaction [[indole-3-carbinol co-treated with Diethylnitrosamine] results in increased expression of GPC5 mRNA] (PMID 22129741)
- [indole-3-carbinol co-treated with Diethylnitrosamine co-treated with Acetylcysteine] results in decreased expression of GPC5 mRNA (PMID 22129741)
- [indole-3-carbinol co-treated with Diethylnitrosamine co-treated with Acetylcysteine] results in decreased expression of GPR153 mRNA (PMID 22129741)
- [indole-3-carbinol co-treated with Diethylnitrosamine co-treated with Acetylcysteine] results in decreased expression of GPR20 mRNA (PMID 22129741)
- Acetylcysteine inhibits the reaction [[indole-3-carbinol co-treated with Diethylnitrosamine] results in increased expression of GPR55 mRNA] (PMID 22129741)
- [indole-3-carbinol co-treated with Diethylnitrosamine co-treated with Acetylcysteine] results in decreased expression of GPR55 mRNA (PMID 22129741)
- Acetylcysteine inhibits the reaction [Acetaminophen affects the activity of GPT protein] (PMID 20804811)
- Acetylcysteine inhibits the reaction [Acetaminophen results in increased expression of GPT protein] (PMID 33882750)
- Acetylcysteine inhibits the reaction [bisphenol A results in increased expression of GPT protein] (PMID 30641872)
- Acetylcysteine inhibits the reaction [Cyclosporine results in increased activity of GPT protein] (PMID 17461432)
- Acetylcysteine inhibits the reaction [Ethanol results in increased activity of GPT protein] (PMID 29704510)
- Acetylcysteine inhibits the reaction [Glyphosate results in increased activity of GPT protein] (PMID 33797725)
- Acetylcysteine inhibits the reaction [Mercuric Chloride results in increased activity of GPT protein] (PMID 24485406)
- Acetylcysteine inhibits the reaction [Risperidone results in increased expression of and results in increased secretion of GPT protein] (PMID 27387968)
- Acetylcysteine inhibits the reaction [[sodium arsenite results in increased abundance of Arsenic] which results in increased activity of GPT protein] (PMID 32402895)
- Selenium promotes the reaction [Acetylcysteine inhibits the reaction [Mercuric Chloride results in increased activity of GPT protein]] (PMID 24485406)
- [Zinc co-treated with Selenium co-treated with Acetylcysteine] inhibits the reaction [dimethyl mercury results in increased activity of GPT protein] (PMID 20688495)
- Acetylcysteine inhibits the reaction [Hydrogen Peroxide results in decreased expression of GPX1 protein] (PMID 30104959)
- Acetylcysteine inhibits the reaction [[indole-3-carbinol co-treated with Diethylnitrosamine] results in increased expression of GPX2 mRNA] (PMID 22129741)
- Acetylcysteine inhibits the reaction [Pilocarpine results in increased expression of GRIN2B protein] (PMID 22824136)
- Acetylcysteine inhibits the reaction [cadmium acetate results in increased expression of GSDMD protein] (PMID 36347317)
- Acetylcysteine inhibits the reaction [nickel sulfate results in increased expression of and results in increased cleavage of GSDMD protein] (PMID 39515573)
- Acetylcysteine inhibits the reaction [nickel sulfate results in increased expression of GSDMD mRNA] (PMID 39515573)
- Acetylcysteine inhibits the reaction [Cadmium results in increased phosphorylation of GSK3B protein] (PMID 27658547)
- [Acetylcysteine co-treated with Paraquat co-treated with Maneb] results in increased activity of GSR protein (PMID 23159886)
- [Acetylcysteine co-treated with Paraquat] results in increased activity of GSR protein (PMID 23159886)
- Acetylcysteine inhibits the reaction [Arsenic Trioxide inhibits the reaction [GSR protein results in increased oxidation of NADP]] (PMID 24634002)
- Acetylcysteine inhibits the reaction [Arsenic Trioxide results in decreased activity of GSR protein] (PMID 24634002)
- Acetylcysteine inhibits the reaction [Arsenic Trioxide results in increased expression of GSR mRNA] (PMID 24634002)
- Acetylcysteine inhibits the reaction [Dimethylnitrosamine results in decreased activity of GSR protein] (PMID 21114986)
- Acetylcysteine inhibits the reaction [Paraquat promotes the reaction [Zinc Sulfate results in decreased activity of GSR protein]] (PMID 25724285)
- Acetylcysteine inhibits the reaction [Paraquat results in decreased activity of GSR protein] (PMID 25724285)
- Acetylcysteine inhibits the reaction [Streptozocin results in decreased activity of GSR protein] (PMID 19840221)
- Acetylcysteine inhibits the reaction [tributyltin results in increased expression of GSR protein] (PMID 26079211)
- Acetylcysteine inhibits the reaction [Zinc Sulfate promotes the reaction [Paraquat results in decreased activity of GSR protein]] (PMID 25724285)
- Acetylcysteine inhibits the reaction [Zinc Sulfate results in decreased activity of GSR protein] (PMID 25724285)
- Acetylcysteine promotes the reaction [EUK-134 inhibits the reaction [Paraquat promotes the reaction [Zinc Sulfate results in decreased activity of GSR protein]]] (PMID 25724285)
- Acetylcysteine promotes the reaction [EUK-134 inhibits the reaction [Paraquat results in decreased activity of GSR protein]] (PMID 25724285)
- Acetylcysteine promotes the reaction [EUK-134 inhibits the reaction [Zinc Sulfate promotes the reaction [Paraquat results in decreased activity of GSR protein]]] (PMID 25724285)
- Acetylcysteine promotes the reaction [EUK-134 inhibits the reaction [Zinc Sulfate results in decreased activity of GSR protein]] (PMID 25724285)
- Acetylcysteine promotes the reaction [Zinc Sulfate inhibits the reaction [EUK-134 results in decreased activity of GSR protein]] (PMID 25724285)
- EUK-134 promotes the reaction [Acetylcysteine inhibits the reaction [Paraquat promotes the reaction [Zinc Sulfate results in decreased activity of GSR protein]]] (PMID 25724285)
- EUK-134 promotes the reaction [Acetylcysteine inhibits the reaction [Paraquat results in decreased activity of GSR protein]] (PMID 25724285)
- EUK-134 promotes the reaction [Acetylcysteine inhibits the reaction [Zinc Sulfate promotes the reaction [Paraquat results in decreased activity of GSR protein]]] (PMID 25724285)
- EUK-134 promotes the reaction [Acetylcysteine inhibits the reaction [Zinc Sulfate results in decreased activity of GSR protein]] (PMID 25724285)
- Acetylcysteine inhibits the reaction [Cadmium Chloride results in increased expression of GSTA1 mRNA] (PMID 9152014)
- [Acetylcysteine co-treated with EUK-134] promotes the reaction [[Zinc Sulfate co-treated with Paraquat] results in increased activity of GSTA4 protein] (PMID 25724285)
- Acetylcysteine inhibits the reaction [Fenitrothion results in decreased expression of GSTA4 mRNA] (PMID 30639957)
- Acetylcysteine promotes the reaction [Maneb results in increased expression of and results in increased activity of GSTA4 protein] (PMID 23159886)
- Acetylcysteine promotes the reaction [Maneb results in increased expression of GSTA4 mRNA] (PMID 23159886)
- Acetylcysteine promotes the reaction [[Paraquat co-treated with Maneb] results in increased expression of and results in increased activity of GSTA4 protein] (PMID 23159886)
- Acetylcysteine promotes the reaction [[Paraquat co-treated with Maneb] results in increased expression of GSTA4 mRNA] (PMID 23159886)
- Acetylcysteine promotes the reaction [Paraquat results in increased expression of and results in increased activity of GSTA4 protein] (PMID 23159886)
- Acetylcysteine promotes the reaction [Paraquat results in increased expression of GSTA4 mRNA] (PMID 23159886)
- [EUK-134 co-treated with Acetylcysteine] promotes the reaction [Paraquat results in increased activity of GSTA4 protein] (PMID 25724285)
- [EUK-134 co-treated with Acetylcysteine] promotes the reaction [Zinc Sulfate results in increased activity of GSTA4 protein] (PMID 25724285)
- Acetylcysteine inhibits the reaction [[indole-3-carbinol co-treated with Diethylnitrosamine] results in increased expression of GSTA5 mRNA] (PMID 22129741)
- [indole-3-carbinol co-treated with Diethylnitrosamine co-treated with Acetylcysteine] results in increased expression of GSTA5 mRNA (PMID 22129741)
- [indole-3-carbinol co-treated with Diethylnitrosamine co-treated with Acetylcysteine] results in increased expression of GSTM1 mRNA (PMID 22129741)
- [indole-3-carbinol co-treated with Diethylnitrosamine co-treated with Acetylcysteine] results in increased expression of GSTM2 mRNA (PMID 22129741)
- Acetylcysteine inhibits the reaction [[indole-3-carbinol co-treated with Diethylnitrosamine] results in increased expression of GSTP1 mRNA] (PMID 22129741)
- Acetylcysteine inhibits the reaction [aristolochic acid I results in increased expression of H2AX protein] (PMID 36863539)
- Acetylcysteine inhibits the reaction [[Cadmium Chloride results in increased abundance of Cadmium] which results in increased phosphorylation of H2AX protein] (PMID 33031904)
- Acetylcysteine inhibits the reaction [tributyltin results in increased expression of H2AX protein modified form] (PMID 26079211)
- Acetylcysteine inhibits the reaction [yttrium chloride results in increased phosphorylation of H2AX protein] (PMID 35088107)
- Acetylcysteine inhibits the reaction [Acetaminophen results in increased expression of HAVCR1 protein] (PMID 35020164)
- [Ethanol co-treated with Dietary Fats co-treated with Acetylcysteine] results in increased expression of HHIP mRNA (PMID 21051528)
- Acetylcysteine inhibits the reaction [methylmercuric chloride results in decreased expression of HIF1A protein] (PMID 31850806)
- Acetylcysteine inhibits the reaction [Nickel analog results in increased expression of HIF1A protein] (PMID 22700867)
- Acetylcysteine inhibits the reaction [PDGFB protein promotes the reaction [Nickel analog results in increased expression of HIF1A protein]] (PMID 22700867)
- [indole-3-carbinol co-treated with Diethylnitrosamine co-treated with Acetylcysteine] results in decreased expression of HMGB2 mRNA (PMID 22129741)
- Acetylcysteine inhibits the reaction [Benzo(a)pyrene results in decreased expression of HMGCR mRNA] (PMID 19931295)
- [Acetylcysteine affects the abundance of Reactive Oxygen Species] inhibits the reaction [manganese chloride promotes the reaction [NFE2L2 protein binds to HMOX1 promoter]] (PMID 21384399)
- [Acetylcysteine affects the abundance of Reactive Oxygen Species] inhibits the reaction [manganese chloride results in increased expression of HMOX1 protein] (PMID 21384399)
- Acetylcysteine affects the reaction [Glucose affects the expression of HMOX1 mRNA] (PMID 22643931)
- Acetylcysteine inhibits the reaction [15-deoxyprostaglandin J2 results in increased expression of HMOX1 protein] (PMID 20020468)
- Acetylcysteine inhibits the reaction [4-hydroxy-2-nonenal results in increased expression of HMOX1 mRNA] (PMID 24291486)
- Acetylcysteine inhibits the reaction [4-hydroxy-2-nonenal results in increased expression of HMOX1 protein] (PMID 24291486)
- Acetylcysteine inhibits the reaction [arsenite results in increased expression of HMOX1 protein] (PMID 15175009, 18077580)
- Acetylcysteine inhibits the reaction [aureusidin results in increased expression of HMOX1 protein] (PMID 31790703)
- Acetylcysteine inhibits the reaction [Cadmium Chloride results in increased expression of HMOX1 mRNA] (PMID 9152014)
- Acetylcysteine inhibits the reaction [Cadmium Chloride results in increased expression of HMOX1 protein] (PMID 24401988)
- Acetylcysteine inhibits the reaction [Cadmium results in increased expression of HMOX1 protein] (PMID 27658547)
- Acetylcysteine inhibits the reaction [Chlorpyrifos results in increased expression of HMOX1 protein] (PMID 22714038)
- Acetylcysteine inhibits the reaction [cypermethrin results in increased expression of HMOX1 mRNA] (PMID 23900960)
- Acetylcysteine inhibits the reaction [decamethrin results in increased expression of HMOX1 mRNA] (PMID 17540521)
- Acetylcysteine inhibits the reaction [decamethrin results in increased expression of HMOX1 protein] (PMID 17540521)
- Acetylcysteine inhibits the reaction [Diclofenac results in increased expression of HMOX1 mRNA] (PMID 12763371)
- Acetylcysteine inhibits the reaction [Hydrogen Peroxide results in decreased expression of HMOX1 protein] (PMID 30104959)
- Acetylcysteine inhibits the reaction [Hydrogen Peroxide results in increased expression of HMOX1 protein] (PMID 20020468)
- Acetylcysteine inhibits the reaction [Mechlorethamine results in increased expression of HMOX1 protein] (PMID 38513841)
- Acetylcysteine inhibits the reaction [methylmercuric chloride results in increased expression of HMOX1 protein] (PMID 36813253)
- Acetylcysteine inhibits the reaction [Oxidopamine results in increased expression of HMOX1 protein] (PMID 21397656)
- Acetylcysteine inhibits the reaction [oxophenylarsine results in increased expression of HMOX1 mRNA] (PMID 15368090)
- Acetylcysteine inhibits the reaction [Particulate Matter analog results in increased expression of HMOX1 mRNA] (PMID 12699905)
- Acetylcysteine inhibits the reaction [Particulate Matter analog results in increased expression of HMOX1 protein] (PMID 15541757)
- Acetylcysteine inhibits the reaction [sodium arsenite results in increased expression of HMOX1 mRNA] (PMID 27151894)
- Acetylcysteine inhibits the reaction [Sodium Fluoride results in increased expression of HMOX1 mRNA] (PMID 30633982)
- Acetylcysteine inhibits the reaction [Sodium Fluoride results in increased expression of HMOX1 protein] (PMID 30633982)
- Acetylcysteine inhibits the reaction [Vehicle Emissions analog results in increased expression of HMOX1 mRNA] (PMID 12699905)
- Acetylcysteine inhibits the reaction [Vehicle Emissions analog results in increased expression of HMOX1 protein] (PMID 15541757)
- [indole-3-carbinol co-treated with Diethylnitrosamine co-treated with Acetylcysteine] results in decreased expression of HNF4G mRNA (PMID 22129741)
- Acetylcysteine inhibits the reaction [Nitrofurazone results in increased expression of HRAS mRNA] (PMID 15945272)
- Acetylcysteine inhibits the reaction [Thioacetamide results in increased expression of HSBP1 protein] (PMID 17103249)
- Acetylcysteine inhibits the reaction [Dimethoate results in decreased expression of HSD17B3 mRNA] (PMID 26769589)
- Acetylcysteine inhibits the reaction [nickel sulfate results in decreased expression of HSD17B3 mRNA] (PMID 29567110)
- Acetylcysteine inhibits the reaction [Dimethoate results in decreased expression of HSD3B3 mRNA] (PMID 26769589)
- Acetylcysteine inhibits the reaction [Arsenic Trioxide results in increased expression of HSP90B1 protein] (PMID 21145380)
- Acetylcysteine inhibits the reaction [methylmercuric chloride results in increased expression of HSPA1A protein] (PMID 36813253)
- Acetylcysteine inhibits the reaction [arsenite results in increased expression of HSPA1B protein] (PMID 15175009)
- Acetylcysteine inhibits the reaction [4-hydroxy-2-nonenal results in increased expression of HSPA5 mRNA] (PMID 24291486)
- Acetylcysteine inhibits the reaction [Arsenic Trioxide results in increased expression of HSPA5 protein] (PMID 21145380)
- Acetylcysteine inhibits the reaction [gadolinium chloride results in increased expression of HSPA5 protein] (PMID 21198628)
- Acetylcysteine inhibits the reaction [[INS co-treated with Acrylamide] results in increased expression of HSPA5 protein] (PMID 38604440)
- Acetylcysteine inhibits the reaction [nickel sulfate results in increased expression of HSPA5 mRNA] (PMID 28296042)
- Acetylcysteine inhibits the reaction [nickel sulfate results in increased expression of HSPA5 protein] (PMID 28296042)
- Acetylcysteine inhibits the reaction [Sodium Fluoride results in increased expression of HSPA5 protein] (PMID 30633982)
- Acetylcysteine inhibits the reaction [tetrachlorobenzoquinone results in increased expression of HSPA5 protein] (PMID 27484784)
- Acetylcysteine inhibits the reaction [arsenite results in increased expression of HSPB1 protein] (PMID 15175009)
- Acetylcysteine inhibits the reaction [Lipopolysaccharides results in increased expression of ICAM1 mRNA] (PMID 20885979)
- Acetylcysteine inhibits the reaction [Methotrexate results in increased expression of ICAM1 mRNA] (PMID 20885979)
- Acetylcysteine inhibits the reaction [Hydrogen Peroxide results in decreased activity of IDH2 protein] (PMID 30104959)
- Acetylcysteine inhibits the reaction [Hydrogen Peroxide results in decreased expression of IDH2 protein] (PMID 30104959)
- Acetylcysteine inhibits the reaction [Malathion results in increased expression of IFNG mRNA] (PMID 24810974)
- Acetylcysteine inhibits the reaction [Cadmium Chloride results in increased phosphorylation of IGF1R protein] (PMID 21195169)
- Acetylcysteine inhibits the reaction [[indole-3-carbinol co-treated with Diethylnitrosamine] results in increased expression of IGFBP1 mRNA] (PMID 22129741)
- Acetylcysteine inhibits the reaction [Cadmium results in decreased expression of IL10 protein] (PMID 33740178)
- Acetylcysteine inhibits the reaction [Methotrexate results in decreased secretion of IL10 protein] (PMID 20885979)
- Acetylcysteine promotes the reaction [Doxorubicin results in increased expression of IL10 mRNA] (PMID 11124598)
- [indole-3-carbinol co-treated with Diethylnitrosamine co-treated with Acetylcysteine] results in decreased expression of IL17D mRNA (PMID 22129741)
- Acetylcysteine inhibits the reaction [Acetaminophen results in increased expression of IL18 protein] (PMID 35020164)
- Acetylcysteine inhibits the reaction [nickel sulfate results in increased expression of IL18 mRNA] (PMID 39515573)
- Acetylcysteine inhibits the reaction [nickel sulfate results in increased expression of IL18 protein] (PMID 39515573)
- Acetylcysteine inhibits the reaction [Particulate Matter results in increased expression of IL18 protein] (PMID 35285579)
- Acetylcysteine analog inhibits the reaction [2-chloroethyl ethyl sulfide results in increased expression of IL1B protein] (PMID 18257742)
- Acetylcysteine analog inhibits the reaction [Lipopolysaccharides results in increased expression of IL1B protein] (PMID 18257742)
- Acetylcysteine inhibits the reaction [Acrylonitrile results in increased expression of IL1B mRNA] (PMID 26332274)
- Acetylcysteine inhibits the reaction [[Buthionine Sulfoximine co-treated with Lipopolysaccharides] results in increased secretion of IL1B protein] (PMID 11970852)
- Acetylcysteine inhibits the reaction [Buthionine Sulfoximine results in increased secretion of IL1B protein] (PMID 11970852)
- Acetylcysteine inhibits the reaction [cadmium acetate results in increased cleavage of IL1B protein] (PMID 36347317)
- Acetylcysteine inhibits the reaction [cadmium acetate results in increased secretion of IL1B protein] (PMID 36347317)
- Acetylcysteine inhibits the reaction [Cadmium Chloride results in increased expression of IL1B mRNA] (PMID 36493885)
- Acetylcysteine inhibits the reaction [cypermethrin results in increased expression of IL1B protein] (PMID 23900960)
- Acetylcysteine inhibits the reaction [Fenitrothion results in increased expression of IL1B protein] (PMID 30639957)
- Acetylcysteine inhibits the reaction [Lipopolysaccharides results in increased secretion of IL1B protein] (PMID 11970852)
- Acetylcysteine inhibits the reaction [Malathion results in increased expression of IL1B mRNA] (PMID 24810974)
- Acetylcysteine inhibits the reaction [nickel sulfate results in increased expression of IL1B mRNA] (PMID 39515573)
- Acetylcysteine inhibits the reaction [nickel sulfate results in increased expression of IL1B protein] (PMID 39515573)
- Acetylcysteine inhibits the reaction [[Paraquat co-treated with Maneb] results in increased expression of IL1B mRNA] (PMID 23159886)
- Acetylcysteine inhibits the reaction [Paraquat results in increased expression of IL1B mRNA] (PMID 23159886)
- Acetylcysteine inhibits the reaction [Particulate Matter results in increased expression of IL1B protein] (PMID 35285579)
- Acetylcysteine inhibits the reaction [Tetradecanoylphorbol Acetate results in increased expression of IL1B protein] (PMID 17071120)
- Acetylcysteine inhibits the reaction [Fenitrothion results in increased secretion of IL2 protein] (PMID 31173782)
- Acetylcysteine promotes the reaction [Tobacco Smoke Pollution results in increased secretion of IL4 protein] (PMID 15569474)
- Acetylcysteine analog inhibits the reaction [2-chloroethyl ethyl sulfide results in increased expression of IL6 protein] (PMID 18257742)
- Acetylcysteine analog inhibits the reaction [Lipopolysaccharides results in increased expression of IL6 protein] (PMID 18257742)
- Acetylcysteine inhibits the reaction [[Buthionine Sulfoximine co-treated with Lipopolysaccharides] results in increased secretion of IL6 protein] (PMID 11970852)
- Acetylcysteine inhibits the reaction [Buthionine Sulfoximine results in increased secretion of IL6 protein] (PMID 11970852)
- Acetylcysteine inhibits the reaction [Cadmium Chloride results in increased expression of IL6 mRNA] (PMID 36493885)
- Acetylcysteine inhibits the reaction [cobaltous chloride results in increased secretion of IL6 protein] (PMID 23624824)
- Acetylcysteine inhibits the reaction [Lipopolysaccharides results in increased secretion of IL6 protein] (PMID 11970852)
- Acetylcysteine inhibits the reaction [Malathion results in increased expression of IL6 mRNA] (PMID 24810974)
- Acetylcysteine inhibits the reaction [Mechlorethamine results in increased expression of IL6 mRNA] (PMID 38513841)
- Acetylcysteine inhibits the reaction [Palmitic Acid results in increased expression of IL6 mRNA] (PMID 30259999)
- Acetylcysteine inhibits the reaction [Particulate Matter results in increased expression of IL6 protein] (PMID 35285579)
- Acetylcysteine inhibits the reaction [Streptozocin results in increased expression of IL6 protein] (PMID 21912612)
- Acetylcysteine inhibits the reaction [Dexamethasone inhibits the reaction [Glucose results in increased secretion of INS protein]] (PMID 21888768)
- Acetylcysteine inhibits the reaction [Cadmium Chloride results in decreased secretion of INS1 protein] (PMID 23405080)
- Acetylcysteine inhibits the reaction [Fructose results in increased expression of INS1 protein] (PMID 15680273)
- Acetylcysteine inhibits the reaction [Glucose results in increased secretion of INS1 protein] (PMID 39921193)
- Acetylcysteine inhibits the reaction [tributyltin promotes the reaction [Glucose results in increased secretion of INS1 protein]] (PMID 28180948)
- [indole-3-carbinol co-treated with Diethylnitrosamine co-treated with Acetylcysteine] results in decreased expression of INSIG1 mRNA (PMID 22129741)
- [indole-3-carbinol co-treated with Diethylnitrosamine co-treated with Acetylcysteine] results in decreased expression of IRF1 mRNA (PMID 22129741)
- [indole-3-carbinol co-treated with Diethylnitrosamine co-treated with Acetylcysteine] results in decreased expression of IRS2 mRNA (PMID 22129741)
- [indole-3-carbinol co-treated with Diethylnitrosamine co-treated with Acetylcysteine] results in decreased expression of IRS3 mRNA (PMID 22129741)
- Acetylcysteine inhibits the reaction [4-hydroxy-2-nonenal results in increased phosphorylation of JUN protein] (PMID 9890986)
- Acetylcysteine inhibits the reaction [Asbestos, Crocidolite results in increased expression of JUN mRNA] (PMID 7743507)
